Organism: Mus musculus

Ligands in cell-cell communication lists:
- Clec2d (C-type lectin domain family 2 member D): listed by OmniPath ligrecextra; PMID 24223577, 29721382, 14990792, 36028489, 26147876, 12858173
- Clec2h (C-type lectin domain family 2 member H): listed by OmniPath ligrecextra; PMID 24223577, 29721382, 14990792, 36028489, 26147876, 12858173
- F5CSM8: listed by OmniPath ligrecextra; PMID 24223577, 29721382, 14990792, 36028489, 26147876, 12858173
- H7BWZ4: listed by OmniPath ligrecextra; PMID 24223577, 29721382, 14990792, 36028489, 26147876, 12858173

Receptor: A0A0N4SUJ4